(-)-(1S,4S)-limonene-1,2- epoxide (cpd22574) in ModelSEED biochemistry

formula C10H16O, charge 0, mass 152.0; SMILES C=C(C)[C@H]1CC[C@]2(C)O[C@@H]2C1; InChIKey CCEFMUBVSUDRLG-AEJSXWLSSA-N

MetaCyc CPD-10141

Formed in:
- NADPH + O2 + H+ + Limonene => H2O + NADP + (-)-(1S,4S)-limonene-1,2- epoxide (rxn37416, EC 1.14.13.107)
- NADH + O2 + H+ + Limonene => H2O + NAD + (-)-(1S,4S)-limonene-1,2- epoxide (rxn37417, EC 1.14.13.107)